MNXR202703: reaction in the MetaNetX namespace

Reaction: (9Z)-octadecenoyl-CoA (MNXM1364155) + 1-tetradecanoyl-sn-glycerol (MNXM62035) = 1-tetradecanoyl-3-(9Z-octadecenoyl)-glycerol (MNXM1379885) + CoA (MNXM727276)
Mass and charge balanced.

The same reaction in each source database:
- Rhea 77631: 1-tetradecanoylglycerol + (9Z)-octadecenoyl-CoA = 1-tetradecanoyl-3-(9Z-octadecenoyl)-glycerol + CoA
